MNXR168621: reaction in the MetaNetX namespace

Reaction: N-hexadecanoyl-1,2-di-(9Z-octadecenoyl)-sn-glycero-3-phosphoethanolamine (MNXM145608) + H(+) (MNXM1) + 2-hexadecanoyl-sn-glycero-3-phosphocholine (MNXM481111) = 1,2-dihexadecanoyl-sn-glycero-3-phosphocholine (MNXM32122) + 1,2-di-(9Z-octadecenoyl)-sn-glycero-3-phosphoethanolamine (MNXM737425)
Mass and charge balanced.

The same reaction in each source database:
- Rhea 45172: 1,2-di-(9Z-octadecenoyl)-sn-glycero-3-phosphoethanolamine + 1,2-dihexadecanoyl-sn-glycero-3-phosphocholine = N-hexadecanoyl-1,2-di-(9Z-octadecenoyl)-sn-glycero-3-phosphoethanolamine + 2-hexadecanoyl-sn-glycero-3-phosphocholine + H(+)
